MNXR110740: R07028

Reaction: 1-nitronaphthalene (MNXM5417) = 1-Nitrosonaphthalene (MNXM6618)
Not balanced or not checked.
Compounds:
- 1-nitronaphthalene (MNXM5417; chebi:34104), C10H7NO2, charge 0, SMILES O=[N+]([O-])C1=CC=CC2=CC=CC=C21
- 1-Nitrosonaphthalene (MNXM6618; chebi:34108), C10H7NO, charge 0, SMILES O=NC1=CC=CC2=CC=CC=C21

The same reaction in each source database:
- KEGG R07028: 1-Nitronaphthalene <=> 1-Nitrosonaphthalene
- ModelSEED rxn04835 (R07028): 1-Nitronaphthalene = 1-Nitrosonaphthalene
